Gata4 (GATA binding protein 4)
Rattus norvegicus, PhosphoSitePlus regulatory sites

Protein type: Motility/polarity/chemotaxis; Transcription factor
UniProt: P46152

Modified sites with a known effect (2):
- S105 phosphorylation: AYTPPPVsPRFSFPG | domain GATA-N | function: activity, induced; molecular association, regulation; intracellular localization; phosphorylation | process: cell growth, induced; apoptosis, inhibited; transcription, induced; signaling pathway regulation; transcription, altered | other binding: DNA (induced) | PMID 11585926; 12468531; 17227882; 19546173; 21702924; 22227582; 22228770; 22473995; 32060996; 36279967
- S261 phosphorylation: IKPQRRLsASRRVGL | function: activity, induced; molecular association, regulation | process: cell growth, induced; transcription, induced | protein binding: p300 (induced); NKX2-5 (induced) | other binding: DNA (induced) | PMID 12670947; 22227582
